# Pink1

Organism: Drosophila melanogaster
Source: iPTMnet
Note: the organism is that of the substrates

Substrates (phosphorylation sites) (3):
- park (parkin): S94 (UniProt); T187 (UniProt); PMID 24901221
- Mcad (Medium-chain acyl-CoA dehydrogenase): S347 (UniProt); PMID 29563254
- Pink1 (PTEN-induced putative kinase 1): S346 (UniProt); PMID 25474007
